Inhibition of lysyl oxidase leads to Reduction of collagen crosslinking
Key event relationship 1637, AOP-Wiki
Upstream event: Inhibition of lysyl oxidase
Downstream event: Reduction of collagen crosslinking

Part of:
- Inhibition of lysyl oxidase leading to enhanced chronic fish toxicity (AOP 242)